Ortholog: flagellar hook-associated protein 2
KEGG ortholog K02407
Symbol: fliD

Pathways
  Flagellar assembly (map02040)

Functional classification
  KEGG Orthology (KO) > Brite Hierarchies > Protein families: signaling and cellular processes > Bacterial motility proteins
  Bacterial motility proteins > Flagellar system > Flagellar assembly proteins > Filament

Genes in model organisms
  Escherichia coli K-12 MG1655: fliD
  Bacillus subtilis subsp. subtilis 168: fliD
  Pseudomonas aeruginosa PAO1: fliD

Cross-references
  COG: COG1345

References
  Homma M et al. Flagellar hook and hook-associated proteins of Salmonella typhimurium and their relationship to other axial components of the flagellum. J Mol Biol 213:819-32 (1990) PMID:2193164
